# dovitinib
Type: synthetic organic

Targets:
- colony stimulating factor 1 receptor [CSF1R] (inhibitor, inhibition; pIC50 7.4-8.5; human; PMID 19113866, 15598814)
- epidermal growth factor receptor [EGFR] (inhibitor, inhibition; pIC50 5.7; human; PMID 15598814)
- fibroblast growth factor receptor 1 [FGFR1] (inhibitor, inhibition; pIC50 8.0-8.1; human; PMID 19113866, 15598814)
- fibroblast growth factor receptor 3 [FGFR3] (inhibitor, inhibition; pIC50 8.1-8.5; human; PMID 19113866, 15598814)
- fms related receptor tyrosine kinase 1 [FLT1] (inhibitor, inhibition; pIC50 8.0-8.5; human; PMID 19113866, 15598814)
- fms related receptor tyrosine kinase 3 [FLT3] (inhibitor, inhibition; pKd 9.2; human; PMID 22037378)
- fms related receptor tyrosine kinase 3 [FLT3] (inhibitor, inhibition; pIC50 8.5-9.0; human; PMID 19113866, 15598814)
- fms related receptor tyrosine kinase 4 [FLT4] (inhibitor, inhibition; pIC50 8.1-8.5; human; PMID 19113866, 15598814)
- Insulin receptor [INSR] (inhibitor, inhibition; pIC50 5.7; human; PMID 15598814)
- kinase insert domain receptor [KDR] (inhibitor, inhibition; human; PMID 19113866, 15598814)
- KIT proto-oncogene, receptor tyrosine kinase [KIT] (inhibitor, inhibition; pIC50 8.5-8.7; human; PMID 19113866, 15598814)
- platelet derived growth factor receptor alpha [PDGFRA] (inhibitor, inhibition; pIC50 6.7; human; PMID 15598814)
- platelet derived growth factor receptor beta [PDGFRB] (inhibitor, inhibition; pIC50 7.6-8.3; human; PMID 19113866, 15598814)